MNXR121473: reaction in the MetaNetX namespace

Reaction: methanesulfonate (MNXM1485) + an omega-hydroxyalkyl glucosinolate (MNXM167065) = an omega-(methylsulfinyl)alkyl-glucosinolate (MNXM163745) + O2 (MNXM735438) + H2O (WATER)
Not balanced or not checked.
Compounds:
- methanesulfonate (MNXM1485; chebi:25224), CH3O3S, charge -1, SMILES [H]C([H])([H])S(=O)(=O)[O-]
- an omega-hydroxyalkyl glucosinolate (MNXM167065; metacycM:omega-hydroxyalkyl-glucosinolates), C9H16NO10S2*, charge -1, SMILES O=S(=O)([O-])O/N=C(/CC[*]O)S[C@@H]1O[C@H](CO)[C@@H](O)[C@H](O)[C@H]1O
- an omega-(methylsulfinyl)alkyl-glucosinolate (MNXM163745; metacycM:omega-methylsulfinylalkylglucosinolate), C10H18NO10S3*, charge -1, SMILES CS(=O)[*]CC/C(=N/OS(=O)(=O)[O-])S[C@@H]1O[C@H](CO)[C@@H](O)[C@H](O)[C@H]1O
- O2 (MNXM735438; chebi:15379), O2, charge 0, SMILES O=O
- H2O (WATER; mnx:WATER), H2O, charge 0, SMILES [H]O[H]
EC numbers: 1.14.11.M9

The same reaction in each source database:
- MetaCyc RXN-18181: an omega-(methylsulfinyl)alkyl-glucosinolate + dioxygen + H2O => an omega-hydroxyalkyl glucosinolate + methanesulfonate + H+
- ModelSEED rxn42710: H2O + O2 + omega-methylsulfinylalkylglucosinolate = H+ + methanesulfonate + omega-hydroxyalkyl-glucosinolates
